Organism: Ruegeria pomeroyi (strain ATCC 700808 / DSM 15171 / DSS-3) (Silicibacter pomeroyi)

Sub-pathway: GMP from XMP (L-Gln route)
Step 1 of 1: GMP synthase [glutamine-hydrolyzing], gene guaA (SPO2109), UniProt Q5LRL6, EC 6.3.5.2
  XMP + L-glutamine + ATP + H2O = GMP + L-glutamate + AMP + diphosphate + 2 H(+) [RHEA:11680]
  Evidence for the pathway: by sequence model

Pathway: GMP biosynthesis (purine metabolism) in Ruegeria pomeroyi (strain ATCC 700808 / DSM 15171 / DSS-3) (Silicibacter pomeroyi).
